Iron Homeostasis in Peripheral Nervous System, Still a Black Box?
Iron Homeostasis in Peripheral Nervous System, Still a Black Box?. Sonia Levi, et al. Antioxid Redox Signal. 2014 Aug 1;21(4):634-648. PMC4085993, F4

Schematic representation of the proposed myelination pathway in SC. The scheme described the myelination pathway in SC proposed by Salis and coworkers. Question marks indicate the still not conclusive results obtained on the role of human transferrin (hTf) and low Fe3+ amount on SC differentiation (). The data presented, although suggestive, do not allow a definitive conclusion on the role of hTf in SC differentiation. To further substantiate the presented results, it would be important to assess the role of Fe3+ and hTf in myelinating cocultures and to determine whether this may impact the effectiveness of NRG1 signaling in SC differentiation and in myelination. NRG1, neuregulin 1.

Automatic matches of the figure's words to Homo sapiens gene names (unchecked): NRG1, MPZ, MBP
